# SREBP-SCAP-INSIG sequestering complex, INSIG2-SREBF1 variant
Organism: Homo sapiens
Complex Portal accession: CPX-25749

When the cell is enriched with cholesterol, the SREBP1-SCAP complex (CPX-25745) is anchored in the endoplasmic reticulum (ER) by the formation of this complex. The association between SCAP and INSIG requires oxysterols such as 25-hydroxycholesterol or, less favorably, cholesterol Under conditions of low sterols, INSIG-SCAP disassociate and the SREBP-SCAP complex is translocated by COPII (CPX-2360)-coated vesicles from the ER to the Golgi where SREBF1 is proteolytically cleaved and freed from the membrane to activate the transcription of genes involved in fatty acid and cholesterol biosynthesis. is ubiquitously expressed at a low level in cells and may act as the regulator of SCAP/SREBP pathway at the basal level.

Properties: The N terminus of SCAP contains eight transmembrane helices connected by four small hydrophilic loops and three large loops. Helices 2-6 form a sterol-sensing domain. S4 (345-365) is comprised of two half helices which accomodates sterol binding. The sterol then stabilizes the unwound conformation of SCAP-S4 that enables INSIG binding. Loop 1 and loop 7 interact with each other in the absence of oxysterol but separate when this binds. The conformation of SCAP in the presence of oxysterols prevents the 'MELADL' motif (447-452) from being recognized by COPII vesicles for trafficking to the Golgi.

Gene Ontology: regulation of transcription by RNA polymerase II (GO:0006357); cholesterol metabolic process (GO:0008203); endoplasmic reticulum membrane (GO:0005789); SREBP-SCAP-Insig complex (GO:0032937); protein sequestering activity (GO:0140311)

Components:
25-hydroxycholesterol (CHEBI:42977)
the complex SREBP-SCAP transcription regulator complex, SREBF1 variant (CPX-25745)
INSIG2 (Insulin-induced gene 2 protein, UniProt Q9Y5U4)

All protein subunits: INSIG2, SCAP, SREBF1
PDB structures: 6M49, 7ETW
EMDB maps: EMD-31303, EMD-30074
Evidence: biological system reconstruction evidence based on inference from background scientific knowledge used in manual assertion (ECO:0005547)
References: PMID 28841344, PMID 12202038, PMID 33446483